MNXR186521: reaction in the MetaNetX namespace

Reaction: (4R)-hydroxysphinganine + 2-Hydroxy carboxylate = Alpha-hydroxyphytoceramides + H2O
Not balanced or not checked.
Compounds:
- (4R)-hydroxysphinganine (MNXM1104918; chebi:64124), C18H40NO3, charge 1, SMILES CCCCCCCCCCCCCC[C@@H](O)[C@@H](O)[C@@H]([NH3+])CO
- 2-Hydroxy carboxylate (MNXM728358; seedM:cpd12221), C2H2O3*, charge -1, SMILES [*]C(O)C(=O)[O-]
- Alpha-hydroxyphytoceramides (MNXM726459; seedM:cpd22362), C20H39NO5*2, charge 0, SMILES [*]CCCCCCCCCCCCCC[C@@H](O)[C@@H](O)[C@H](CO)NC(=O)[C@H]([*])O
- H2O (WATER; mnx:WATER), H2O, charge 0, SMILES [H]O[H]

The same reaction in each source database:
- ModelSEED rxn45820: H2O + Alpha-hydroxyphytoceramides = Phytosphingosine + 2-Hydroxy carboxylate
